# Sapropterin Drug Metabolism Action Pathway (SMP0142818, PW144486)

Organism: Homo sapiens
Category: Drug Action

## Compounds and other labels in the diagram
Sapropterin